A drug group

Class:
  Hypolipidemic agent
  DG01946  Hypolipidemic agent

This drug group is Anti-PCSK9 antibody and siRNA.
KEGG drug group DG03128

Members:
  D10557  Evolocumab (USAN/INN); Evolocumab (genetical recombination) (JAN)  <JP/US>
  D10335  Alirocumab (USAN)  <US>
  Inclisiran
  D11931  Inclisiran (USAN/INN)
  D12293  Inclisiran sodium (JAN)  <JP/US>
  D13095  Lerodalcibep (USAN/INN)  <US>
  D10621  Bococizumab (USAN/INN); Bococizumab (genetical recombination) (JAN)
  D11398  Frovocimab (USAN/INN)
